Ying and Yang of Sphingosine-1-Phosphate Signalling within the Bone
The Ying and Yang of Sphingosine-1-Phosphate Signalling within the Bone. Kathryn Frost, et al. Int J Mol Sci. 2023 Apr;24(8):6935. PMC10139073, F1

Sphingosine metabolic pathway. Ceramide, sphingosine, and sphingosine-1-phosphate can be metabolised into each other via various enzymes. Ceramide is converted into sphingosine through a reversible reaction by ceramidase (CDase) and ceramide synthase (CerS) []. Sphingosine frequently converted to sphingosine-1-phosphate via the two sphingosine kinases (SPHK1/2) []. S1P is metabolised back to sphingosine via sphingosine phosphate phosphatases (SPPase) or by an irreversible reaction by S1P lyase []. S1P is then exported out of the cell via spinster 2 (SPNS2). Created in Biorender.com.
